Guanethidine
Canis lupus familiaris, Comparative Toxicogenomics Database, MeSH D006145

Effects on cell and tissue processes:
- Guanethidine results in increased regulation of heart rate, in Heart (PMID 13944594)
- Guanethidine inhibits the reaction [Nicotine results in increased vasodilation], in Muscle, Skeletal (PMID 1138023)
